Regulog: CalR - Shewanellaceae
Species: Shewanellaceae
Database: RegPrecise 3
Biological process: Utilization of aromatic compounds
Regulator family: TetR
Regulator type: Transcription factor
Regulation mode: repressor
Genomes: Shewanella sp MR-4 (2 genes); Shewanella sp MR-7 (2 genes); Shewanella sp ANA-3 (2 genes); Shewanella oneidensis MR-1 (2 genes); Shewanella piezotolerans WP3 (2 genes); Shewanella denitrificans OS217 (2 genes); Shewanella frigidimarina NCIMB 400 (2 genes); Shewanella putrefaciens CN-32 (2 genes); Shewanella loihica PV-4 (2 genes); Shewanella baltica OS155 (2 genes); Shewanella amazonensis SB2B (2 genes); Shewanella sp W3-18-1 (2 genes); Shewanella woodyi ATCC 51908 (2 genes); Shewanella pealeana ATCC 700345 (2 genes); Shewanella sediminis HAW-EB3 (2 genes); Shewanella halifaxensis HAW-EB4 (2 genes)
Most common sites: GACCGACTAATCAGTCGGTT, AACCGACTAATCAGTCGGTT, AACCGACTAATCAGTCGGTA, ACCCGACTGATTAGTCGGTT, GACCGACCAATCAGTCGGTT, GACCGACTAATCAGTCGGTC

Regulated gene orthologs, most conserved first:
- calB (Probable coniferyl aldehyde dehydrogenase (EC 1.2.1.68)): 16 of 16 genomes (Shewmr4_0872, Shewmr7_3150, Shewana3_3251, SO_3683, swp_1052, Sden_0975, Sfri_0937, Sputcn32_2982, Shew_3103, Sbal_3332, Sama_2855, Sputw3181_0965, Swoo_4064, Spea_3357, Ssed_3716, Shal_3429)
- calR (Transcriptional regulator, TetR family): 16 of 16 genomes (Shewmr4_0871, Shewmr7_3151, Shewana3_3252, SO_3684, swp_1051, Sden_0974, Sfri_0936, Sputcn32_2983, Shew_3104, Sbal_3333, Sama_2856, Sputw3181_0964, Swoo_4065, Spea_3358, Ssed_3717, Shal_3430)
